Coenzyme F420 biosynthesis in Haloquadratum walsbyi (strain DSM 16790 / HBSQ001)

Class: Cofactor biosynthesis

Member: 2-phospho-L-lactate guanylyltransferase, gene cofC (HQ_3149A), UniProt Q18FK8, EC 2.7.7.68
  (2S)-2-phospholactate + GTP + H(+) = (2S)-lactyl-2-diphospho-5'-guanosine + diphosphate [RHEA:63424]
  Evidence for the pathway: by sequence model
